MNXR159984: Very long O-antigen consisting of 100 repeat units group O:48 to lipopolysaccharide ligase

Reaction: Periplasmic lipopolysaccharide group O:48 with a very long O antigen polysaccharide (MNXM1092146) + undecaprenyl diphosphate (MNXM1364680) = Periplasmic O antigen group O:48 polysaccharide with a very long chain length (100 repeat units) (MNXM1092354) + Core oligosaccharide lipid A (MNXM47647)
Not balanced or not checked.
Compounds:
- Periplasmic lipopolysaccharide group O:48 with a very long O antigen polysaccharide (MNXM1092146; biggM:LPS48_VL)
- undecaprenyl diphosphate (MNXM1364680; chebi:53042), C55H92O7P2, charge 0, SMILES CC(C)=CCCC(C)=CCCC(C)=CCCC(C)=CCCC(C)=CCCC(C)=CCCC(C)=CCCC(C)=CCCC(C)=CCCC(C)=CCCC(C)=CCOP(=O)(O)OP(=O)(O)O
- Periplasmic O antigen group O:48 polysaccharide with a very long chain length (100 repeat units) (MNXM1092354; biggM:OA48_VL)
- Core oligosaccharide lipid A (MNXM47647; biggM:colipa), C176H307N2O100P4, charge -7, SMILES CCCCCCCCCCCCCC(=O)OC(CCCCCCCCCCC)CC(=O)OC1C(NC(=O)CC(CCCCCCCCCCC)OC(=O)CCCCCCCCCCC)C(OCC2OC(OP(=O)([O-])O)C(NC(=O)CC(O)CCCCCCCCCCC)C(OC(=O)CC(O)CCCCCCCCCCC)C2O)OC(COC2(C(=O)[O-])CC(OC3(C(=O)[O-])CC(OC4(C(=O)[O-])CC(O)C(O)C(C(O)CO)O4)C(OC4OC(C)C(O)C(O)C4O)C(C(O)CO)O3)C(OC3OC(C(O)CO)C(OP(=O)([O-])O)C(OC4OC(C(O)COC5OC(C(O)CO)C(O)C(O)C5O)C(OP(=O)([O-])O)C(OC5OC(COC6OC(CO)C(O)C(O)C6O)C(O)C(OC6OC(CO)C(O)C(O)C6OC6OC(COC7OC(C(O)CO)C(O)C(O)C7O)C(O)C(O)C6O)C5O)C4O)C3O)C(C(O)CO)O2)C1OP(=O)([O-])O

The same reaction in each source database:
- BiGG OA48LVL (Very long O-antigen consisting of 100 repeat units group O:48 to lipopolysaccharide ligase): H+ + Undecaprenyl diphosphate + Periplasmic lipopolysaccharide group O:48 with a very long O antigen polysaccharide = Core oligosaccharide lipid A + Periplasmic O antigen group O:48 polysaccharide with a very long chain length (100 repeat units)
